MNXR147847: (R)-10-hydroxystearate 10-hydro-lyase

Reaction: (9Z)-octadecenoate + H2O = (R)-10-hydroxyoctadecanoate
Mass and charge balanced.
EC numbers: 4.2.1.53 (oleate hydratase)

The same reaction in each source database:
- KEGG R02813 ((R)-10-hydroxystearate 10-hydro-lyase): (R)-10-Hydroxystearate <=> (9Z)-Octadecenoic acid + H2O
- MetaCyc OLEATE-HYDRATASE-RXN: (R)-10-Hydroxystearate => oleate + H2O
- Rhea 21852: (R)-10-hydroxyoctadecanoate = (9Z)-octadecenoate + H2O
- Rhea 75751: (9Z)-octadecenoate + H2O = 10-hydroxyoctadecanoate
- SABIO-RK 2681: (R)-10-Hydroxystearate = H2O + Oleate
- ModelSEED rxn02023 ((R)-10-Hydroxystearate 10-hydro-lyase; (R)-10-hydroxystearate 10-hydro-lyase; (R)-10-hydroxystearate 10-hydro-lyase (oleate-forming); R02813; oleate hydratase): (R)-10-Hydroxystearate = H2O + Oleate
